Reaction: H2O + 2,6-Dichloroindophenol + Cinnamaldehyde <-> Cinnamic acid + Reduced 2,6-dichlorophenolindophenol (SABIO-RK)
MetaNetX Reaction: MNXR131023

Arabidopsis thaliana: aldehyde oxidase (EC 1.2.3.1), AAO2 (Q7G192). Source: Functional Expression of Two Arabidopsis Aldehyde Oxidases in the Yeast Pichia pastoris (PMID 10739959).
  - Cinnamaldehyde + H2O + 2,6-Dichloroindophenol => Cinnamic acid + Reduced 2,6-dichlorophenolindophenol; recombinant; pH 7.4, 60 °C; Vmax 3.333e-07 mol s^-1 g^-1, Km(Cinnamaldehyde) 0.00041 M
Arabidopsis thaliana: aldehyde oxidase (EC 1.2.3.1), AAO1 (Q7G193). Source: Functional Expression of Two Arabidopsis Aldehyde Oxidases in the Yeast Pichia pastoris (PMID 10739959).
  - 2,6-Dichloroindophenol + Cinnamaldehyde + H2O => Cinnamic acid + Reduced 2,6-dichlorophenolindophenol; recombinant; pH 7.4, 60 °C; Km(Cinnamaldehyde) 2e-05 M, Vmax 6.333e-08 mol s^-1 g^-1
Arabidopsis thaliana: abscisic-aldehyde oxidase (EC 1.2.3.14), AAO3 (Q7G9P4). Source: Abscisic aldehyde oxidase in leaves of Arabidopsis thaliana (PMID 10972874).
  - H2O + 2,6-Dichloroindophenol + Cinnamaldehyde => Reduced 2,6-dichlorophenolindophenol + Cinnamic acid; tissue leaf; recombinant; pH 7.5, 25 °C; Km(Cinnamaldehyde) 0.0007 M